Breakpoint cluster region protein (gene BCR, UniProt P11274, HMDBP01966, locus 22q11|22q11.23); also called Renal carcinoma antigen NY-REN-26

Organism: Homo sapiens
EC: 2.7.11.1
General function: Involved in protein serine/threonine kinase activity
Specific function: GTPase-activating protein for RAC1 and CDC42. Promotes the exchange of RAC or CDC42-bound GDP by GTP, thereby activating them. Displays serine/threonine kinase activity
Domains: C2 (PF00168), PH (PF00169), RhoGAP (PF00620), RhoGEF (PF00621), Bcr-Abl_Oligo (PF09036)

Associated metabolites
Guanosine triphosphate; Adenosine triphosphate; ADP

Gene Ontology
Component: intracellular; cell part
Function: protein serine/threonine kinase activity; enzyme regulator activity; enzyme activator activity; protein kinase activity; nucleoside-triphosphatase regulator activity; gtpase regulator activity; guanyl-nucleotide exchange factor activity; small gtpase regulator activity; ras guanyl-nucleotide exchange factor activity; rho guanyl-nucleotide exchange factor activity; gtpase activator activity; transferase activity, transferring phosphorus-containing groups; kinase activity; transferase activity; catalytic activity
Process: metabolic process; biological regulation; regulation of ras protein signal transduction; regulation of small gtpase mediated signal transduction; regulation of signal transduction; regulation of cell communication; regulation of rho protein signal transduction; regulation of biological process; protein amino acid phosphorylation; cellular metabolic process; regulation of cellular process; signal transduction; phosphorus metabolic process; phosphorylation; signaling pathway; signaling; intracellular signaling pathway; phosphate metabolic process

References
PMID 18669648, PMID 19690332, PMID 17081983, PMID 18088087, PMID 18083107, PMID 10508479, PMID 18220336, PMID 15144186, PMID 17344846, PMID 12522270, PMID 7665185, PMID 2825022, PMID 3285291, PMID 3107980, PMID 3540951, PMID 2989703, PMID 2263470, PMID 2915904, PMID 2407300, PMID 1900918, PMID 1903516, PMID 1712671, PMID 1657398, PMID 15494376, PMID 11780146